Pathway: L-methionine biosynthesis via salvage pathway
Organism: Staphylococcus aureus (strain N315)

Class: Amino-acid biosynthesis

Sub-pathway: S-methyl-5-thio-alpha-D-ribose 1-phosphate from S-methyl-5'-thioadenosine (hydrolase route)
Step 1 of 2: 5'-methylthioadenosine/S-adenosylhomocysteine nucleosidase, gene mtnN (SA1427), UniProt Q7A5B0, EC 3.2.2.9
  S-adenosyl-L-homocysteine + H2O = S-(5-deoxy-D-ribos-5-yl)-L-homocysteine + adenine [RHEA:17805]
  S-methyl-5'-thioadenosine + H2O = 5-(methylsulfanyl)-D-ribose + adenine [RHEA:13617]
  5'-deoxyadenosine + H2O => 5-deoxy-D-ribose + adenine [RHEA:29859]
  Function: Catalyzes the irreversible cleavage of the glycosidic bond in both 5'-methylthioadenosine (MTA) and S-adenosylhomocysteine (SAH/AdoHcy) to adenine and the corresponding thioribose, 5'-methylthioribose and S-ribosylhomocysteine, respectively. Also cleaves 5'-deoxyadenosine, a toxic by-product of radical S-adenosylmethionine (SAM) enzymes, into 5-deoxyribose and adenine.
  Evidence for the pathway: by sequence model
